Pathway: hydrogen sulfide biosynthesis
Organism: Bacillus pumilus (strain SAFR-032)

Class: Sulfur metabolism

Sub-pathway: sulfite from sulfate
Member: Adenosine 5'-phosphosulfate reductase, gene cysH (BPUM_1456), UniProt A8FD22, EC 1.8.4.10
  [thioredoxin]-disulfide + sulfite + AMP + 2 H(+) = adenosine 5'-phosphosulfate + [thioredoxin]-dithiol [RHEA:21976]
  Cofactors: [4Fe-4S] cluster
  Location: Cytoplasm
  Evidence for the pathway: by sequence model
Step 1 of 3: Sulfate adenylyltransferase, gene sat (BPUM_1458), UniProt A8FD24, EC 2.7.7.4
  sulfate + ATP + H(+) = adenosine 5'-phosphosulfate + diphosphate [RHEA:18133]
  Evidence for the pathway: by sequence model
Step 2 of 3: Adenylyl-sulfate kinase, gene cysC (BPUM_1459), UniProt A8FD25, EC 2.7.1.25
  adenosine 5'-phosphosulfate + ATP = 3'-phosphoadenylyl sulfate + ADP + H(+) [RHEA:24152]
  Function: Catalyzes the synthesis of activated sulfate.
  Evidence for the pathway: by sequence model

Sub-pathway: hydrogen sulfide from sulfite (NADPH route)
Step 1 of 1: Sulfite reductase [NADPH] hemoprotein beta-component, gene cysI (BPUM_1778), UniProt A8FDY3, EC 1.8.1.2
  hydrogen sulfide + 3 NADP(+) + 3 H2O = sulfite + 3 NADPH + 4 H(+) [RHEA:13801]
  Cofactors: siroheme, [4Fe-4S] cluster
  Evidence for the pathway: by sequence model
